A human signalling or metabolic network element (an asterisk marks a variant)

[Definition]
Map -> CDC42 -> WASL -> ARP2/3 -> (ACTB,ACTG1)

[Steps]
(1) Map (map) activates CDC42.
(2) CDC42 activates WASL.
(3) WASL activates ARP2/3 (ACTR2+ACTR3+ARPC1A+ARPC1B+ARPC2+ARPC3+ARPC4+ARPC5+ARPC5L).
(4) ARP2/3 activates (ACTB,ACTG1).

[Perturbants]
- K12787 (Map)  map; LEE-encoded effector Map

[Genes]
- CDC42; cell division cycle 42 (GeneID 998)
- WASL; WASP like actin nucleation promoting factor (GeneID 8976)
- ACTR2; actin related protein 2 (GeneID 10097)
- ACTR3; actin related protein 3 (GeneID 10096)
- ARPC1A; actin related protein 2/3 complex subunit 1A (GeneID 10552)
- ARPC1B; actin related protein 2/3 complex subunit 1B (GeneID 10095)
- ARPC2; actin related protein 2/3 complex subunit 2 (GeneID 10109)
- ARPC3; actin related protein 2/3 complex subunit 3 (GeneID 10094)
- ARPC4; actin related protein 2/3 complex subunit 4 (GeneID 10093)
- ARPC5; actin related protein 2/3 complex subunit 5 (GeneID 10092)
- ARPC5L; actin related protein 2/3 complex subunit 5 like (GeneID 81873)
- ACTB; actin beta (GeneID 60)
- ACTG1; actin gamma 1 (GeneID 71)

This network is Escherichia Map to CDC42 signaling pathway.
KEGG network element N01096, Homo sapiens
Type: Pathogen

[Network maps]
- Pathogenic Escherichia coli (nt06180)

[Pathways]
- Pathogenic Escherichia coli infection (hsa05130)

[Diseases]
- Enterohemorrhagic Escherichia coli (EHEC) infection (H00277)
- Enteropathogenic Escherichia coli (EPEC) infection (H00278)

[References]
- Berger CN et al. The mechanisms used by enteropathogenic Escherichia coli to control filopodia dynamics. Cell Microbiol 11:309-22 (2009) doi:10.1111/j.1462-5822.2008.01254.x
